CTP synthase (pyrG, b2780, UniProt P0A7E5); also called CTP synthetase, UTP--ammonia ligase

Organism: Escherichia coli K-12 MG1655
EC: 6.3.4.2
General function: Involved in CTP synthase activity
Specific function: Catalyzes the ATP-dependent amination of UTP to CTP with either L-glutamine or ammonia as the source of nitrogen

Reactions:
Uridine triphosphate + L-Glutamine + Water + Adenosine triphosphate => Adenosine diphosphate + Hydrogen ion + Phosphate + L-Glutamic acid + Cytidine triphosphate + ADP + L-Glutamate

Metabolites:
Adenosine triphosphate; ADP; Ammonia; Cytidine triphosphate; Hydrogen ion; Inorganic phosphate; L-Glutamate; L-Glutamine; Phosphate; Uridine triphosphate; Water

Gene Ontology:
Function: catalytic activity; CTP synthase activity; ligase activity; ligase activity, forming carbon-nitrogen bonds
Process: cellular nitrogen compound metabolic process; metabolic process; nitrogen compound metabolic process; nucleobase, nucleoside and nucleotide metabolic process; nucleobase, nucleoside, nucleotide and nucleic acid metabolic process; nucleoside phosphate metabolic process; nucleotide metabolic process; pyrimidine nucleotide biosynthetic process; pyrimidine nucleotide metabolic process

References:
PMID 11336655, PMID 9278503, PMID 16738553, PMID 9298646, PMID 8385490, PMID 3298209, PMID 3514618